Diacetyl
Mus musculus, Comparative Toxicogenomics Database, MeSH D003931

Diacetyl results in increased expression of protein:
- Casp3, Il1b, Il6, Ripk3, Tnf (PMID 37399938)
- Il13, Il2, Il4 (PMID 29233007)

Diacetyl results in increased expression of mRNA:
- Casp3, Ripk3, Trp53 (PMID 37399938)

Diacetyl results in decreased expression of protein:
- Cat, Gsr, Il10 (PMID 37399938)

Diacetyl binds to protein:
- Alb (PMID 25559854)

Diacetyl results in decreased expression of mRNA:
- Bcl2 (PMID 37399938)

Effects on cell and tissue processes:
- Diacetyl results in increased detection of oxidative stress, in Liver (PMID 37399938)
- [Diacetyl results in increased detection of oxidative stress] which results in decreased abundance of Glutathione, in Liver (PMID 37399938)
- [Diacetyl results in increased detection of oxidative stress] which results in increased abundance of Malondialdehyde, in Liver (PMID 37399938)
- [Diacetyl results in increased detection of oxidative stress] which results in increased abundance of Nitric Oxide, in Liver (PMID 37399938)
- [Diacetyl results in increased detection of oxidative stress] which results in increased abundance of Peroxynitrous Acid, in Liver (PMID 37399938)
- Diacetyl results in increased DNA catabolic process, endonucleolytic, in Liver (PMID 37399938)
- Diacetyl results in increased IgE immunoglobulin complex, circulating, in Serum (PMID 29233007)
